Guanine nucleotide directed co-assembly with Pt-complexes for tailoring chiroptical properties and multimodal molecular recognition
Guanine nucleotide directed co-assembly with Pt-complexes for tailoring chiroptical properties and multimodal molecular recognition. Jiannan Xiao, et al. Chem Sci. 2025 Nov 14;17(2). PMC12648406, S1

Schematic illustration of chirality-induced supramolecular co-assembly and its multimodal optical recognition. (Top) molecular structures of nucleotides show nearly identical frameworks, highlighting the intrinsic challenge in molecular recognition. (Middle) a chirality-induced co-assembly process driven by the specific recognition between the guanine nucleotide and organoplatinum complex A. (Bottom) schematic illustration of three different co-assemblies between GMP, GDP, or GTP and complex A, highlighting their distinct supramolecular architectures. The co-assembly pathway enables the precise discrimination of three structurally similar nucleotides by multimodal optical output

Automatic matches of the figure's words to Homo sapiens gene names (unchecked): TCN1, LXN, NT5C2, MTG1, WDTC1, ATP8A2, SLC25A1, CUX1, NPPA, APRT, MFAP1, MATN1, HEPH, GIP, GNAI2, C1QTNF1
